PCDHA13: pathway-derived functional interactions
Reactome functional interaction network. Organism: Homo sapiens.

- PCDHA13 is acted on by [catalysis, same complex, shared input] CTNNB1.
- PCDHA13 is functionally linked, without direction, to [same complex, shared input] ACTA1, ACTA2, ACTB, ACTBL2, ACTC1, ACTG1, ACTG2, CTNNA2.
- PCDHA13 is functionally linked, without direction, to [same complex] CTNNA1, CTNNA3, CTNNAL1.
- PCDHA13 is functionally linked, without direction, to [shared input] CDH1, CDH10, CDH11, CDH12, CDH13, CDH15, CDH16, CDH17, CDH18, CDH19, CDH20, CDH22, CDH23, CDH24, CDH3, CDH4, CDH5, CDH6, CDH7, CDH8, CDH9, CDHR1, CDHR2, CELSR1, CELSR2, CELSR3, DCHS1, FAT1, FAT2, PCDH1, PCDH10, PCDH11X, PCDH11Y, PCDH12, PCDH15, PCDH20, PCDH7, PCDH8, PCDH9, PCDHA1, PCDHA10, PCDHA11, PCDHA12, PCDHA2, PCDHA3, PCDHA4, PCDHA5, PCDHA6, PCDHA7, PCDHA8, PCDHA9, PCDHAC1, PCDHAC2, PCDHB1, PCDHB10, PCDHB11, PCDHB12, PCDHB13, PCDHB14, PCDHB15, PCDHB16, PCDHB2, PCDHB3, PCDHB4, PCDHB5, PCDHB6, PCDHB7, PCDHB8, PCDHGA1, PCDHGA10, PCDHGA11, PCDHGA12, PCDHGA2, PCDHGA3, PCDHGA5, PCDHGA6, PCDHGA7, PCDHGA8, PCDHGB1, PCDHGB2, PCDHGB4, PCDHGB6, PCDHGB7, PCDHGC3, PCDHGC4, PCDHGC5.